Organism: Escherichia coli str. K-12 substr. MG1655
Source: Abasy Atlas
Method: natural decomposition of the regulatory network into locally independent modules

Genes:
- cdd: Cdd
- cytR: CytR
- ppiA: peptidyl-prolyl cis-trans isomerase A (rotamase A)
- udp: Udp
- ycdZ: predicted inner membrane protein

Regulatory module: Module M56.54: protein peptidyl-prolyl isomerization
Enriched processes: protein peptidyl-prolyl isomerization (GO:0000413, q = 4.0e-02); nucleotide catabolic process (GO:0009166, q = 2.6e-02); UMP salvage (GO:0044206, q = 2.6e-02)
